MNXR200924: reaction in the MetaNetX namespace

Reaction: 1'-[1,2-di-(9Z,12Z-octadecadienoyl)-sn-glycero-3-phospho]-3'-[1-(9Z,12Z-octadecadienoyl)-sn-glycero-3-phospho]-glycerol + 1-tetradecanoyl-2-(9Z,12Z-octadecadienoyl)-sn-glycero-3-phosphocholine = 1',3'-bis-[1,2-di-(9Z,12Z-octadecadienoyl)-sn-glycero-3-phospho]-glycerol + 1-tetradecanoyl-sn-glycero-3-phosphocholine
Mass and charge balanced.
Compounds:
- 1'-[1,2-di-(9Z,12Z-octadecadienoyl)-sn-glycero-3-phospho]-3'-[1-(9Z,12Z-octadecadienoyl)-sn-glycero-3-phospho]-glycerol (MNXM47066; chebi:83580), C63H110O16P2, charge -2, SMILES CCCCC/C=C\C/C=C\CCCCCCCC(=O)OC[C@@H](O)COP(=O)([O-])OCC(O)COP(=O)([O-])OC[C@@H](COC(=O)CCCCCCC/C=C\C/C=C\CCCCC)OC(=O)CCCCCCC/C=C\C/C=C\CCCCC
- 1-tetradecanoyl-2-(9Z,12Z-octadecadienoyl)-sn-glycero-3-phosphocholine (MNXM69140; chebi:86094), C40H76NO8P, charge 0, SMILES CCCCC/C=C\C/C=C\CCCCCCCC(=O)O[C@H](COC(=O)CCCCCCCCCCCCC)COP(=O)([O-])OCC[N+](C)(C)C
- 1',3'-bis-[1,2-di-(9Z,12Z-octadecadienoyl)-sn-glycero-3-phospho]-glycerol (MNXM47092; chebi:83581), C81H140O17P2, charge -2, SMILES CCCCC/C=C\C/C=C\CCCCCCCC(=O)OC[C@H](COP(=O)([O-])OCC(O)COP(=O)([O-])OC[C@@H](COC(=O)CCCCCCC/C=C\C/C=C\CCCCC)OC(=O)CCCCCCC/C=C\C/C=C\CCCCC)OC(=O)CCCCCCC/C=C\C/C=C\CCCCC
- 1-tetradecanoyl-sn-glycero-3-phosphocholine (MNXM60741; chebi:64489), C22H46NO7P, charge 0, SMILES CCCCCCCCCCCCCC(=O)OC[C@@H](O)COP(=O)([O-])OCC[N+](C)(C)C

The same reaction in each source database:
- Rhea 67488: 1-tetradecanoyl-sn-glycero-3-phosphocholine + 1',3'-bis-[1,2-di-(9Z,12Z-octadecadienoyl)-sn-glycero-3-phospho]-glycerol = 1-tetradecanoyl-2-(9Z,12Z-octadecadienoyl)-sn-glycero-3-phosphocholine + 1'-[1,2-di-(9Z,12Z-octadecadienoyl)-sn-glycero-3-phospho]-3'-[1-(9Z,12Z-octadecadienoyl)-sn-glycero-3-phospho]-glycerol
